# Bromodomain and extra-terminal domain family
Organism: Homo sapiens
Source: HGNC, mainclass

Members (4):
BRD2, BRD3, BRD4, BRDT